A mathematical model


Rules and equations
- d(c0)/dt = c1 * b + o0 * r0 - c0 * (4 * a + d0)
- d(c1)/dt = c0 * 4 * a + c2 * 2 * b + o1 * r1 - c1 * (b + 3 * a + d1)
- d(c2)/dt = c1 * 3 * a + c3 * 3 * b + o2 * r2 - c2 * (2 * b + 2 * a + d2)
- d(c3)/dt = c2 * 2 * a + c4 * 4 * b + o3 * r3 - c3 * (3 * b + a + d3)
- d(c4)/dt = c3 * a + o4 * r4 - c4 * (4 * b + d4)
- d(o0)/dt = o1 * 4 * b / f + c0 * d0 - o0 * (4 * a * f + r0)
- d(o1)/dt = o0 * 4 * a * f + o2 * 2 * b / f + c1 * d1 - o1 * (b / f + 3 * a * f + r1)
- d(o2)/dt = o1 * 3 * a * f + o3 * 3 * b / f + c2 * d2 - o2 * (2 * b / f + 2 * a * f + r2)
- d(o3)/dt = o2 * 2 * a * f + o4 * 4 * b / f + c3 * d3 - o3 * (3 * b / f + a * f + r3)
- d(o4)/dt = o3 * a * f + c4 * d4 - o4 * (4 * b / f + r4)
- r = 8.14
- fara = 96.485
- temp = 310
- v = vhold + heav(t - ton) * heav(toff - t) * (vtest - vhold)
- ek = r * temp / f * ln(ko / ki)
- a = a_0 * exp(v * za * fara / (r * temp))
- b = b_0 * exp(v * zb * fara / (r * temp))
- d0 = d0_0 * exp(v * zd * fara / (r * temp))
- d1 = d1_0 * exp(v * zd * fara / (r * temp))
- d2 = d2_0 * exp(v * zd * fara / (r * temp))
- d3 = d3_0 * exp(v * zd * fara / (r * temp))
- d4 = d4_0 * exp(v * zd * fara / (r * temp))
- r0 = r0_0 * exp(v * zr * fara / (r * temp))
- r1 = r1_0 * exp(v * zr * fara / (r * temp))
- r2 = r2_0 * exp(v * zr * fara / (r * temp))
- r3 = r3_0 * exp(v * zr * fara / (r * temp))
- r4 = r4_0 * exp(v * zr * fara / (r * temp))
- f = 17^0.5
- ik = gkbar * (o0 + o1 + o2 + o3 + o4) / (c0 + c1 + c2 + c3 + c4 + o0 + o1 + o2 + o3 + o4) * (v - ek) / scale
- t = time

Functions
- max(x, y) = {x if x > y; otherwise y}
- min(x, y) = {x if x < y; otherwise y}
- heav(x) = {0 if x < 0; 0.5 if x = 0; 1 if x > 0; otherwise 0}
- mod(x, y) = {x - y * ceiling(x / y) if x < 0 xor y < 0; otherwise x - y * floor(x / y)}

Parameters
c0 (c0 = 1) = 1; c1 (c1 = 0) = 0; c2 (c2 = 0) = 0; c3 (c3 = 0) = 0; c4 (c4 = 0) = 0; o0 (o0 = 0) = 0; o1 (o1 = 0) = 0; o2 (o2 = 0) = 0; o3 (o3 = 0) = 0; o4 (o4 = 0) = 0; a_0 (a_0 = .257) = 0.257; b_0 (b_0 = 7.129) = 7.129
d0_0 (d0_0 = .00384e-3) = 3.84e-06; d1_0 (d1_0 = .0653e-3) = 6.53e-05; d2_0 (d2_0 = 1.11e-3) = 0.00111; d3_0 (d3_0 = 6.99e-3) = 0.00699; d4_0 (d4_0 = 44.0e-3) = 0.044; r0_0 (r0_0 = 1.923) = 1.923; r1_0 (r1_0 = 1.923) = 1.923; r2_0 (r2_0 = 1.923) = 1.923; r3_0 (r3_0 = .712) = 0.712; r4_0 (r4_0 = .294) = 0.294; ko (ko = 140) = 140; ki (ki = 140) = 140
vhold (vhold = 0) = 0; vtest (vtest = 220) = 220; za (za = .275) = 0.275; zb (zb = -.275) = -0.275; zd (zd = .262) = 0.262; zr (zr = -.138) = -0.138; d (d = 17) = 17; scale (scale = 5) = 5; gkbar (gkbar = 0.200) = 0.2; ton (ton = 5) = 5; toff (toff = 35) = 35

This is IKCa_HCA.ode (SBML model, repository matthiaskoenig/sbmlutils).



XPP model
This model was converted from XPP ode format to SBML using sbmlutils-0.1.5a6.
# Allosteric model for large-conductance calcium-activated potassium channel # Horrigan, Cui, Aldrich, J Gen Physiol 1999;114:277-304. # Scheme IX
# Constant: R=8.14 Fara=96.485 Temp=310
# Initial values ini c0=1, c1=0, c2=0, c3=0, c4=0, o0=0, o1=0, o2=0, o3=0, o4=0
# Values of the model parameters par a_0=.257, b_0=7.129, d0_0=.00384e-3, d1_0=.0653e-3, d2_0=1.11e-3, d3_0=6.99e-3, d4_0=44.0e-3 par r0_0=1.923, r1_0=1.923, r2_0=1.923, r3_0=.712, r4_0=.294 par ko=140 par ki=140 par vhold=0, vtest=220 par za=.275, zb=-.275 , zd=.262, zr=-.138, D=17 par scale=5 par GKbar=0.200 par ton=5, toff=35 v=vhold+heav(t-ton)*heav(toff-t)*(vtest-vhold)
# Expressions: Ek=((R*Temp)/F)*ln(ko/ki) a=a_0*exp((v)*(za*Fara/(R*Temp))) b=b_0*exp((v)*(zb*Fara/(R*Temp))) d0=d0_0*exp((v)*(zd*Fara/(R*Temp))) d1=d1_0*exp((v)*(zd*Fara/(R*Temp))) d2=d2_0*exp((v)*(zd*Fara/(R*Temp))) d3=d3_0*exp((v)*(zd*Fara/(R*Temp))) d4=d4_0*exp((v)*(zd*Fara/(R*Temp))) r0=r0_0*exp((v)*(zr*Fara/(R*Temp))) r1=r1_0*exp((v)*(zr*Fara/(R*Temp))) r2=r2_0*exp((v)*(zr*Fara/(R*Temp))) r3=r3_0*exp((v)*(zr*Fara/(R*Temp))) r4=r4_0*exp((v)*(zr*Fara/(R*Temp))) f=17^0.5
# Gating functions c0'=c1*b+o0*r0-c0*(4*a+d0) c1'=c0*4*a+c2*2*b+o1*r1-c1*(b+3*a+d1) c2'=c1*3*a+c3*3*b+o2*r2-c2*(2*b+2*a+d2) c3'=c2*2*a+c4*4*b+o3*r3-c3*(3*b+a+d3) c4'=c3*a+o4*r4-c4*(4*b+d4) o0'=o1*4*b/f+c0*d0-o0*(4*a*f+r0) o1'=o0*4*a*f+o2*2*b/f+c1*d1-o1*(b/f+3*a*f+r1) o2'=o1*3*a*f+o3*3*b/f+c2*d2-o2*(2*b/f+2*a*f+r2) o3'=o2*2*a*f+o4*4*b/f+c3*d3-o3*(3*b/f+a*f+r3) o4'=o3*a*f+c4*d4-o4*(4*b/f+r4)
aux ik=Gkbar*(o0+o1+o2+o3+o4)/(c0+c1+c2+c3+c4+o0+o1+o2+o3+o4)*(v-Ek)/scale
@ meth=Euler, dt=.01, total=50 @ yp=ik, yhi=15, ylo=-3, xlo=0, xhi=50, bound=100
done
This file has been produced by sbmlutils.
Copyright © 2017 Matthias Koenig
Redistribution and use of any part of this model, with or without modification, are permitted provided that the following conditions are met:
Redistributions of this SBML file must retain the above copyright notice, this list of conditions and the following disclaimer.
Redistributions in a different form must reproduce the above copyright notice, this list of conditions and the following disclaimer in the documentation and/or other materials provided with the distribution.